Category: AuxillaryTransportUnit;CACNG
Organism: Homo sapiens
Source: Almen2009, classes

Members (7):
- CACNG1, CACNG2, CACNG3, CACNG4, CACNG6, CACNG7, CACNG8